Organism: Shigella flexneri serotype 5b (strain 8401)

Member: 2-succinyl-5-enolpyruvyl-6-hydroxy-3-cyclohexene-1-carboxylate synthase, gene menD (SFV_2335), UniProt Q0T2L9, EC 2.2.1.9
  isochorismate + 2-oxoglutarate + H(+) = 5-enolpyruvoyl-6-hydroxy-2-succinyl-cyclohex-3-ene-1-carboxylate + CO2 [RHEA:25593]
  Cofactors: Mg(2+), Mn(2+), thiamine diphosphate
  Function: Catalyzes the thiamine diphosphate-dependent decarboxylation of 2-oxoglutarate and the subsequent addition of the resulting succinic semialdehyde-thiamine pyrophosphate anion to isochorismate to yield 2-succinyl-5-enolpyruvyl-6-hydroxy-3-cyclohexene-1-carboxylate (SEPHCHC).
  Evidence for the pathway: by sequence model
Member: 2-succinyl-6-hydroxy-2,4-cyclohexadiene-1-carboxylate synthase, gene menH (SFV_2334), UniProt Q0T2M0, EC 4.2.99.20
  5-enolpyruvoyl-6-hydroxy-2-succinyl-cyclohex-3-ene-1-carboxylate = (1R,6R)-6-hydroxy-2-succinyl-cyclohexa-2,4-diene-1-carboxylate + pyruvate [RHEA:25597]
  Function: Catalyzes a proton abstraction reaction that results in 2,5-elimination of pyruvate from 2-succinyl-5-enolpyruvyl-6-hydroxy-3-cyclohexene-1-carboxylate (SEPHCHC) and the formation of 2-succinyl-6-hydroxy-2,4-cyclohexadiene-1-carboxylate (SHCHC).
  Evidence for the pathway: by sequence model

Sub-pathway: menaquinol from 1,4-dihydroxy-2-naphthoate
Step 2 of 2: Ubiquinone/menaquinone biosynthesis C-methyltransferase UbiE, gene ubiE (SFV_3665), UniProt Q0SZ25, EC 2.1.1.163, 2.1.1.201
  a 2-demethylmenaquinol + S-adenosyl-L-methionine = a menaquinol + S-adenosyl-L-homocysteine + H(+) [RHEA:42640]
  a 2-methoxy-6-(all-trans-polyprenyl)benzene-1,4-diol + S-adenosyl-L-methionine = a 5-methoxy-2-methyl-3-(all-trans-polyprenyl)benzene-1,4-diol + S-adenosyl-L-homocysteine + H(+) [RHEA:28286]
  Evidence for the pathway: by sequence model

Pathway: menaquinone biosynthesis (quinol/quinone metabolism) in Shigella flexneri serotype 5b (strain 8401).
